Caption: Linking pathway demonstration of phosphotransferase (PTS), galactose metabolism, and peptidoglycan biosynthesis in 12dwb. Bacterial biofilm can uptake sugars by specific sugar transport systems (e.g., PTS) and non-PTS systems (e.g., galactose metabolism). LacAE is involved in the metabolism of sugar molecules via fructose 6-phosphate which is also linked with glycolysis and synthesis of cell-wall components. In addition, peptidoglycan biosynthesis proteins (e.g., femX) are also directly linked with cell-wall formation. EII: Enzyme II; Red names denote encoded genes with increased abundance in 12dwb.
Paper: Proteome of Staphylococcus aureus Biofilm Changes Significantly with Aging. Md. Arifur Rahman, et al. Int J Mol Sci. 2022 Jun;23(12):6415. PMC9223533, F6
Pathway figure: Proteome of Staphylococcus aureus Biofilm Changes Significantly with Aging
